Acsm2, acyl-CoA synthetase medium-chain family member 2 (Mus musculus)
============================================================

Lipid-related gene in the LIPID MAPS Proteome Database (LMP006603). Gene ID 233799. UniProt Q8K0L3.

Synonyms: AI315615; BC031140
Alternate names: acyl-coenzyme A synthetase ACSM2, mitochondrial; butyrate--CoA ligase 2; butyryl coenzyme A synthetase 2; butyryl-coenzyme A synthetase 2; middle-chain acyl-CoA synthetase 2
Map Location: 7 F2 7
EC Number: 6.2.1.2
Catalytic Activity: ATP + a carboxylate + CoA = AMP + diphosphate + an acyl-CoA.
Cofactor: Name=Mg(2+); Xref=ChEBI:CHEBI:18420; Evidence={ECO:0000250}; Name=Mn(2+); Xref=ChEBI:CHEBI:29035; Evidence={ECO:0000250};
Enzyme Regulation: Activated by monovalent cations, such as potassium, rubidium or ammonium. {ECO:0000250}.
Function: Has medium-chain fatty acid:CoA ligase activity with broad substrate specificity (in vitro). Acts on acids from C(4) to C(11) and on the corresponding 3-hydroxy- and 2,3- or 3,4- unsaturated acids (in vitro) (By similarity). {ECO:0000250}.
Similarity: Belongs to the ATP-dependent AMP-binding enzyme family. {ECO:0000305}.
Subcellular Location: Mitochondrion matrix {ECO:0000250}.
Subunit: Monomer. {ECO:0000250}.
KEGG pathways: Butanoate metabolism; Metabolic pathways
Reactome pathways: Conjugation of benzoate with glycine; Conjugation of carboxylic acids
GO function: ATP binding (IEA); butyrate-CoA ligase activity (IEA); metal ion binding (IEA)
GO process: fatty acid metabolic process (IEA)
GO component: mitochondrion (IDA)
Domains: AMP-binding enzyme C-terminal domain; AMP-binding, conserved site; AMP-dependent synthetase/ligase